Pathway: propanoyl-CoA degradation
Organism: Mycobacterium tuberculosis (strain CDC 1551 / Oshkosh)

Class: Metabolic intermediate metabolism

Sub-pathway: succinyl-CoA from propanoyl-CoA
Step 3 of 3: Probable methylmalonyl-CoA mutase small subunit, gene mutA (MT1539), UniProt P9WJK6, EC 5.4.99.2
  (R)-methylmalonyl-CoA = succinyl-CoA [RHEA:22888]
  Cofactors: adenosylcob(III)alamin
  Function: Catalyzes the isomerization of succinyl-CoA to methylmalonyl-CoA during synthesis of propionate from tricarboxylic acid-cycle intermediates.
